MNXR133292: 1-deoxy-D-xylulose-5-phosphate reductoisomerase

Reaction: 1-Fluoro-1-deoxy-D-xylulose 5-phosphate (MNXM165485) + NADPH (MNXM738702) = 2-C-Fluoromethyl-D-erythritol 4-phosphate (MNXM165870) + NADP(+) (MNXM5)
Not balanced or not checked.
Compounds:
- 1-Fluoro-1-deoxy-D-xylulose 5-phosphate (MNXM165485; sabiorkM:21241)
- NADPH (MNXM738702; chebi:57783), C21H26N7O17P3, charge -4, SMILES NC(=O)C1=CN([C@@H]2O[C@H](COP(=O)([O-])OP(=O)([O-])OC[C@H]3O[C@@H](N4C=NC5=C4N=CN=C5N)[C@H](OP(=O)([O-])[O-])[C@@H]3O)[C@@H](O)[C@H]2O)C=CC1
- 2-C-Fluoromethyl-D-erythritol 4-phosphate (MNXM165870; sabiorkM:21245)
- NADP(+) (MNXM5; chebi:58349), C21H25N7O17P3, charge -3, SMILES NC(=O)C1=CC=C[N+]([C@@H]2O[C@H](COP(=O)([O-])OP(=O)([O-])OC[C@H]3O[C@@H](N4C=NC5=C4N=CN=C5N)[C@H](OP(=O)([O-])[O-])[C@@H]3O)[C@@H](O)[C@H]2O)=C1
EC numbers: 1.1.1.267 (1-deoxy-D-xylulose-5-phosphate reductoisomerase)

The same reaction in each source database:
- SABIO-RK 7218: H+ + NADPH + 1-Fluoro-1-deoxy-D-xylulose 5-phosphate = NADP+ + 2-C-Fluoromethyl-D-erythritol 4-phosphate
